Enzyme: (+)-beta-caryophyllene synthase
EC 4.2.3.89
Class: Lyases > Carbon-oxygen lyases > Acting on phosphates
Systematic name: (2Z,6E)-farnesyl-diphosphate diphosphate-lyase [cyclizing, (+)-beta-caryophyllene-forming]
Also called: GcoA

[Reaction]
- (2E,6E)-farnesyl diphosphate = (+)-beta-caryophyllene + diphosphate

[Reactions in KEGG]
- trans,trans-Farnesyl diphosphate <=> (+)-beta-Caryophyllene + Diphosphate (R09889)

[Substrates]
- (2E,6E)-farnesyl diphosphate

[Products]
- (+)-beta-caryophyllene; diphosphate

[Pathways]
- Sesquiterpenoid and triterpenoid biosynthesis (map00909)

[Comment]
- A multifunctional enzyme which also converts the (+)-beta-caryophyllene to (+)-caryolan-1-ol (see EC 4.2.1.138, (+)-caryolan-1-ol synthase). cf. EC 4.2.3.57 (-)-beta-caryophyllene synthase.

[Orthologs]
- (+)-beta-caryophyllene/(+)-caryolan-1-ol synthase (gcoA, K18111)

[History]
- EC 4.2.3.89 created 2011

[References]
- Nakano C et al. Characterization of a novel sesquiterpene cyclase involved in (+)-caryolan-1-ol biosynthesis in Streptomyces griseus. J Biol Chem 286:27980-7 (2011) PMID:21693706
